Organism: Homo sapiens

Regulation collected from pathway and interaction resources:
AR (Androgen receptor) regulates transcription of [this gene product] [HTRIdb; PMID 20610535]
Binding partners, no direction known: CRX [HPRD, HuRI, IntAct; PMID 16189514, 32296183]; [this gene product] [HuRI, IntAct; PMID 25416956, 32296183]

Intercellular roles and location: intracellular

Target: M1AP
Identifier: Q8TC57
Protein name: Meiosis 1 arrest protein